Relations of Homo sapiens WFS1 in Comparative Toxicogenomics Database, through Pathway Commons
Gene-to-gene relations here were derived automatically, often by joining two papers through a shared chemical. They need not mean that one gene acts on the other.

WFS1 has its expression controlled by PPARA [PMID 19710929].
WFS1 is affected by 17beta-estradiol [PMID 14699072]; 17beta-hydroxy-5alpha-androstan-3-one [PMID 29581250]; 2-methylcholine [PMID 21179406]; 4,4'-sulfonyldiphenol [PMID 31601247]; Aflatoxin B2 alpha [PMID 30157460]; CGP 52608 [PMID 28238834]; FR900359 [PMID 37730182]; N(alpha)-methyl-L-tryptophan [PMID 31054353]; Rosiglitazone [PMID 16982809]; afimoxifene [PMID 21233418]; aflatoxin B1 [PMID 30157460]; aristolochic acid A [PMID 33212167]; benzo[a]pyrene [PMID 27901495]; beta-naphthoflavone [PMID 32858204]; bisphenol A [PMID 20678512, 33376534]; bisphenol F [PMID 34186270]; cadmium atom [PMID 35301059]; caffeine [PMID 35688186]; cisplatin [PMID 27392435]; copper(II) sulfate [PMID 19549813]; coumarin [PMID 35688186]; cyclosporin A [PMID 20106945, 27989131]; dexamethasone [PMID 12782123]; dicrotophos [PMID 28302478]; estrogen [PMID 21233418].
WFS1 is affected by fulvestrant [PMID 31601247]; ivermectin [PMID 32959892]; lead(0) [PMID 28903495]; paracetamol [PMID 29067470, 33387578]; perfluorooctanoic acid [PMID 26879310]; pirinixic acid [PMID 19710929]; potassium dichromate [PMID 23718831]; propanal [PMID 26079696]; thapsigargin [PMID 22378314]; tunicamycin [PMID 17127020, 22378314]; valproic acid [PMID 21427059, 23179753, 25979313, 29154799].
WFS1 is in a complex with RORA.